Organism: Homo sapiens
Source: Almen2009, mainclass

Members (675):
- ABCA10, ABCA13, ABCA6, ABCA7, ABCA8, ABCA9, ABCB1, ABCB10, ABCB11, ABCB4, ABCB5, ABCB6, ABCB7, ABCB8, ABCB9, ABCC1, ABCC10, ABCC11, ABCC12, ABCC2, ABCC3, ABCC4, ABCC6, ABCC8, ABCC9, ABCD1, ABCD2, ABCD3, ABCD4, ABCG2, ABCG4, ABCG5, ABCG8, AQP1, AQP10, AQP11, AQP12A, AQP12B, AQP2, AQP3, AQP4, AQP5, AQP6, AQP7, AQP8, AQP9, ATP10A, ATP10B, ATP10D, ATP11B
- ATP11C, ATP12A, ATP13A1, ATP13A2, ATP13A3, ATP13A4, ATP13A5, ATP1A1, ATP1A2, ATP1A4, ATP1B1, ATP1B2, ATP1B3, ATP1B4, ATP2A1, ATP2A2, ATP2B1, ATP2B2, ATP2B3, ATP2B4, ATP2C1, ATP4A, ATP4B, ATP7A, ATP7B, ATP8A1, ATP8B1, ATP8B2, ATP8B3, ATP8B4, ATP9A, ATP9B, BAX, BCL2, BCL2L1, BCL2L2, BEST2, BEST3, BEST4, CACHD1, CACNA1C, CACNA1D, CACNA1E, CACNA1F, CACNA1G, CACNA1H, CACNA1S, CACNA2D3, CACNA2D4, CACNG1
- CACNG2, CACNG3, CACNG4, CACNG6, CACNG7, CACNG8, CATSPER1, CATSPER3, CATSPER4, CFTR, CHRNA1, CHRNA10, CHRNA2, CHRNA3, CHRNA4, CHRNA5, CHRNA6, CHRNA9, CHRNB1, CHRNB2, CHRNB3, CHRNB4, CHRND, CHRNE, CHRNG, CLCN1, CLCN2, CLCN4, CLCN5, CLCN6, CLCNKA, CLCNKB, CNGA1, CNGA2, CNGA4, CNGB1, CNGB3, GABRA1, GABRA2, GABRA3, GABRA4, GABRA5, GABRA6, GABRB1, GABRB2, GABRD, GABRE, GABRG2, GABRG3, GABRP
- GABRQ, GABRR1, GABRR2, GLRA1, GLRA2, GLRA3, GLRB, GRIA1, GRIA2, GRIA3, GRIA4, GRID1, GRID2, GRIK2, GRIK3, GRIK4, GRIK5, GRIN1, GRIN2A, GRIN2B, GRIN2D, GRIN3B, HCN1, HCN2, HCN3, HCN4, HTR3A, HTR3B, HTR3C, HTR3D, ITPR1, ITPR2, ITPR3, KCNA10, KCNA2, KCNA3, KCNA4, KCNA5, KCNA6, KCNA7, KCNB1, KCNB2, KCNC2, KCNC3, KCNC4, KCND1, KCND3, KCNE1, KCNE2, KCNE3
- KCNE5, KCNF1, KCNG1, KCNG3, KCNG4, KCNH1, KCNH2, KCNH3, KCNH4, KCNH5, KCNH6, KCNH7, KCNH8, KCNJ1, KCNJ10, KCNJ11, KCNJ12, KCNJ13, KCNJ14, KCNJ15, KCNJ2, KCNJ3, KCNJ4, KCNJ5, KCNJ6, KCNJ8, KCNJ9, KCNK1, KCNK10, KCNK12, KCNK13, KCNK15, KCNK16, KCNK18, KCNK2, KCNK3, KCNK4, KCNK5, KCNK6, KCNK7, KCNK9, KCNMA1, KCNMB1, KCNMB3, KCNMB4, KCNN1, KCNN3, KCNN4, KCNQ1, KCNQ3
- KCNQ4, KCNS1, KCNS2, KCNS3, KCNT2, KCNU1, KCNV1, KCNV2, MCL1, MCOLN1, MCOLN2, MCOLN3, MFSD10, MFSD14A, MFSD14B, MFSD8, MFSD9, MIP, NIPA1, NIPA2, NIPAL1, NIPAL3, NIPAL4, NKAIN1, NKAIN2, NKAIN3, NKAIN4, P2RX1, P2RX2, P2RX3, P2RX4, P2RX5, P2RX7, PKD1, PKD1L1, PKD1L2, PKD1L3, PKD2, PKD2L1, PKD2L2, RHAG, RHCE, RHCG, RYR1, RYR2, RYR3, SCN11A, SCN1A, SCN1B, SCN2A
- SCN2B, SCN3A, SCN3B, SCN4A, SCN4B, SCN5A, SCN7A, SCN8A, SERINC1, SERINC3, SERINC4, SFXN1, SFXN2, SFXN4, SFXN5, SLC10A1, SLC10A2, SLC10A4, SLC10A5, SLC10A6, SLC10A7, SLC11A1, SLC11A2, SLC12A1, SLC12A2, SLC12A3, SLC12A4, SLC12A5, SLC12A6, SLC12A7, SLC12A8, SLC12A9, SLC13A1, SLC13A2, SLC13A3, SLC13A5, SLC14A1, SLC14A2, SLC15A1, SLC15A2, SLC15A3, SLC15A4, SLC16A1, SLC16A10, SLC16A11, SLC16A12, SLC16A13, SLC16A4, SLC16A5, SLC16A7
- SLC16A8, SLC16A9, SLC17A1, SLC17A4, SLC17A6, SLC17A7, SLC17A8, SLC17A9, SLC18A1, SLC18A2, SLC18B1, SLC19A2, SLC19A3, SLC1A1, SLC1A2, SLC1A3, SLC1A4, SLC1A5, SLC1A6, SLC1A7, SLC20A1, SLC20A2, SLC22A1, SLC22A10, SLC22A11, SLC22A12, SLC22A13, SLC22A14, SLC22A15, SLC22A16, SLC22A17, SLC22A2, SLC22A20P, SLC22A23, SLC22A24, SLC22A25, SLC22A31, SLC22A4, SLC22A6, SLC22A7, SLC22A9, SLC23A1, SLC23A3, SLC24A1, SLC24A2, SLC24A3, SLC24A5, SLC25A1, SLC25A10, SLC25A11
- SLC25A12, SLC25A14, SLC25A15, SLC25A16, SLC25A17, SLC25A18, SLC25A19, SLC25A2, SLC25A21, SLC25A22, SLC25A24, SLC25A25, SLC25A26, SLC25A27, SLC25A28, SLC25A29, SLC25A3, SLC25A30, SLC25A31, SLC25A32, SLC25A33, SLC25A34, SLC25A35, SLC25A37, SLC25A38, SLC25A4, SLC25A40, SLC25A41, SLC25A42, SLC25A43, SLC25A44, SLC25A48, SLC25A5, SLC25A6, SLC26A10P, SLC26A11, SLC26A2, SLC26A3, SLC26A4, SLC26A6, SLC26A7, SLC26A8, SLC27A1, SLC27A2, SLC27A4, SLC27A5, SLC27A6, SLC28A1, SLC28A2, SLC28A3
- SLC29A2, SLC29A4, SLC2A10, SLC2A12, SLC2A14, SLC2A2, SLC2A4, SLC2A5, SLC2A6, SLC2A7, SLC2A8, SLC2A9, SLC30A2, SLC30A3, SLC30A4, SLC30A5, SLC30A6, SLC30A7, SLC30A8, SLC30A9, SLC31A1, SLC32A1, SLC33A1, SLC34A1, SLC34A2, SLC34A3, SLC35A1, SLC35A2, SLC35A4, SLC35A5, SLC35B3, SLC35B4, SLC35C1, SLC35D1, SLC35D2, SLC35D3, SLC35E1, SLC35E3, SLC35E4, SLC35F1, SLC35F2, SLC35F3, SLC35F5, SLC35G2, SLC35G3, SLC35G4, SLC35G5, SLC35G6, SLC36A2, SLC36A3
- SLC36A4, SLC37A1, SLC37A2, SLC37A3, SLC37A4, SLC38A10, SLC38A11, SLC38A2, SLC38A3, SLC38A4, SLC38A5, SLC38A6, SLC38A7, SLC38A8, SLC38A9, SLC39A1, SLC39A10, SLC39A11, SLC39A12, SLC39A13, SLC39A2, SLC39A3, SLC39A4, SLC39A6, SLC39A7, SLC39A8, SLC39A9, SLC3A1, SLC3A2, SLC40A1, SLC41A1, SLC41A2, SLC41A3, SLC43A1, SLC43A2, SLC44A1, SLC44A2, SLC44A3, SLC44A5, SLC45A1, SLC45A2, SLC45A3, SLC45A4, SLC46A1, SLC46A2, SLC46A3, SLC4A10, SLC4A2, SLC4A3, SLC4A4
- SLC4A5, SLC4A7, SLC4A8, SLC4A9, SLC5A10, SLC5A11, SLC5A12, SLC5A3, SLC5A4, SLC5A5, SLC5A6, SLC5A7, SLC5A8, SLC5A9, SLC67A1, SLC6A1, SLC6A11, SLC6A12, SLC6A14, SLC6A15, SLC6A16, SLC6A17, SLC6A18, SLC6A19, SLC6A3, SLC6A5, SLC6A6, SLC6A9, SLC7A1, SLC7A10, SLC7A11, SLC7A13, SLC7A14, SLC7A3, SLC7A4, SLC7A5P2, SLC7A6, SLC7A7, SLC7A8, SLC7A9, SLC8A1, SLC8A2, SLC8A3, SLC8B1, SLC9A1, SLC9A2, SLC9A3, SLC9A4, SLC9A5, SLC9A7
- SLC9A8, SLC9A9, SLC9C1, SLC9C2, SLCO1A2, SLCO1B1, SLCO1B3, SLCO2A1, SLCO2B1, SLCO3A1, SLCO4A1, SLCO4C1, SLCO5A1, SLCO6A1, SPNS2, SPNS3, STEAP3, STEAP4, STX10, STX16, STX17, STX1A, STX1B, STX2, STX3, STX4, STX5, STX6, STX7, STX8, SV2A, SV2B, SV2C, SVOP, SVOPL, TAP1, TAP2, TMEM104, TPCN1, TPCN2, TRPA1, TRPC1, TRPC4, TRPC5, TRPC6, TRPC7, TRPM3, TRPM5, TRPM7, TRPM8
- TRPV2, TRPV3, TRPV4, TRPV5, TRPV6, TTYH1, TTYH2, TTYH3, UCP1, UCP2, UCP3, VAMP1, VAMP4, VAMP5, VAMP7, VAMP8, XK, XKR3, XKR4, XKR5, XKR6, XKR7, XKR8, XKR9, ZACN

Category: Transporters